Pathway figure: Functional Diversity of Carbohydrate-Active Enzymes Enabling a Bacterium to Ferment Plant Biomass
Paper: Functional Diversity of Carbohydrate-Active Enzymes Enabling a Bacterium to Ferment Plant Biomass. Magali Boutard, et al. PLoS Genet. 2014 Nov;10(11):e1004773. PMC4230839, F6

Caption: Metabolic enzymes are shown as NCBI numbers and are proposed based on mRNA expression. Rhamnose transport and assimilation is based on pathway from . Abbreviations are D-galacturonic acid (GA), L-rhamnose (R), D-mannose (M), D-glucose (Gc), D-galactose (G), D-xylose (X), L-arabinose (A), fructose (F), phosphate (P), pentose phosphate pathway (PPP), dihydroxyacetone-phosphate (DHAP), glyceraldehyde-3-phosphate (G3P). For each substrate, the number of significantly up-regulated extracellular solute binding proteins (ESB) and ABC transporters (ABC) are shown. Shaded regions show metabolism of glucose (green), mannose (blue), xylose and arabinose (yellow), rhamnose (orange), and galacturonic acid (red).
